# SKAP2
Organism: Homo sapiens
Identifier: O75563
Protein name: Src kinase-associated phosphoprotein 2

Regulation collected from pathway and interaction resources:
FYN (Tyrosine-protein kinase Fyn) acts on SKAP2 [HINT, HPRD, NetworKIN, PhosphoPoint, SPIKE; PMID 12893833, 29568343, 32707033, 9837776, 17570479, 16713569]
HCK (Tyrosine-protein kinase HCK) acts on SKAP2 [HPRD, NetworKIN, PhosphoPoint, SPIKE; PMID 9837776, 17570479, 16189514]
LYN (Tyrosine-protein kinase Lyn) acts on SKAP2 [HPRD, PhosphoPoint; PMID 9837776]
TGFBR1 (TGF-beta receptor type-1) acts on SKAP2 [HPRD, PhosphoPoint; PMID 15761153]
AR (Androgen receptor) regulates transcription of SKAP2 [HTRIdb; PMID 20610535]
E2F4 (Transcription factor E2F4) regulates transcription of SKAP2 [HTRIdb; PMID 17531812]
FOXP3 (Forkhead box protein P3) regulates transcription of SKAP2 [HTRIdb; PMID 20554955]
hsa-miR-15a-5p targets the mRNA of SKAP2 [miRecords; PMID 18362358]
hsa-miR-16 targets the mRNA of SKAP2 [miRecords; PMID 18362358]
Binding partners, no direction known: FYB1 [HINT, HPRD, NetPath, SPIKE, Wang; PMID 29568343, 33961781, 9671755, 9755858]; PTK2B [BioGRID, Lit-BM-17; PMID 12893833]; PTPN22 [HINT, IntAct, Lit-BM-17; PMID 21719704]; SKAP2 [HINT, HPRD, NetPath; PMID 29568343, 9671755, 9755858]

Intercellular roles and location: intracellular
NetPath pathways: Kit Receptor; T Cell Receptor (TCR); Thymic stromal lymphopoietin (TSLP)